Phosphomannan
KEGG compound C02347
Also called: Phosphomannan backbone

## Properties
Formula: C6H12O6(C36H61O33P)n

## Reactions
GDP-mannose + Phosphomannan <=> GMP + Phosphomannan mannosephosphate (R03924, EC 2.7.8.9)

## Comment
Same as: G12741

## Cross-references
PubChem: 5395
